ABC-type D-xylose/L-arabinose transporter
EC 7.5.2.13
Class: Translocases > Catalysing the translocation of carbohydrates and their derivatives > Linked to the hydrolysis of a nucleoside triphosphate
Systematic name: ATP phosphohydrolase (ABC-type, D-xylose/L-arabinose-importing)

## Reaction
  (1) ATP + H2O + D-xylose-[xylose-binding protein][side 1] = ADP + phosphate + D-xylose[side 2] + [xylose-binding protein][side 1]
  (2) ATP + H2O + L-arabinose-[arabinose-binding protein][side 1] = ADP + phosphate + L-arabinose[side 2] + [arabinose-binding protein][side 1]

## Substrates
  ATP; H2O; D-xylose-[xylose-binding protein][side 1]; L-arabinose-[arabinose-binding protein][side 1]

## Products
  ADP; phosphate; D-xylose[side 2]; [xylose-binding protein][side 1]; L-arabinose[side 2]; [arabinose-binding protein][side 1]

## Comment
  ATP-binding cassette (ABC) type transporter with a 10-transmembrane-spanning (TMD) subunit and a single nucleotide binding domain. The enzyme from the archaeon Sulfolobus acidocaldarius interacts with an extracytoplasmic sugar-binding protein and mediates the uptake of of D-xylose and L-arabinose (cf. EC 7.5.2.10, ABC-type D-xylose transporter and EC 7.5.2.12, ABC-type L-arabinose transporter).

## History
  EC 7.5.2.13 created 2019

## References
  Wagner M et al. Sulfolobus acidocaldarius Transports Pentoses via a Carbohydrate Uptake Transporter 2 (CUT2)-Type ABC Transporter and Metabolizes Them through the Aldolase-Independent Weimberg Pathway. Appl Environ Microbiol 84:e01273-17 (2018) PMID:29150511
